A drug

[Properties]
  Formula: C10H13FN5O7P
  Exact mass: 365.0537
  Mol weight: 365.21

[Efficacy]
  Antineoplastic, Antimetabolite

[Diseases]
  B-cell chronic lymphocytic leukemia

[Targets]
  RRM1
  DNA polymerase
  RNA polymerase

[Pathways of the targets]
  Purine metabolism (hsa00230)
  Pyrimidine metabolism (hsa00240)

[Class]
  Antineoplastic
  DG02018  Antimetabolite
  DG01958  Nucleic acid derivative, antineoplastic
  DG01439  Arabinofuranosyl type antineoplastic

The drug described above: Fludarabine phosphate (JAN/USP)
KEGG drug D01907
Also called: Fludara (TN)

[Classification]
  Anatomical Therapeutic Chemical (ATC) classification > L ANTINEOPLASTIC AND IMMUNOMODULATING AGENTS > L01 ANTINEOPLASTIC AGENTS > L01B ANTIMETABOLITES > L01BB Purine analogues > L01BB05 Fludarabine
  USP drug classification > Antineoplastics > Antimetabolites > Fludarabine
  Therapeutic category of drugs in Japan > 4  Agents affecting cellular function > 42  Antineoplastics > 422  Antimetabolites > 4229  Others
  Drug groups > Antineoplastic > DG02018  Antimetabolite > DG01958  Nucleic acid derivative, antineoplastic > DG01439  Arabinofuranosyl type antineoplastic > DG00685  Fludarabine
  Drug classes > Antineoplastic > DG02018  Antimetabolite
  Target-based classification of drugs > Enzymes > Oxidoreductases (EC1) > Ribonucleoside-diphosphate reductase > RRM1
  Prodrugs [br08324.html]

[Comment]
  Active form of prodrug: Fludarabine
  Therapeutic category: 4229
  ATC code: L01BB05
  Chemical structure group: DG00685
  Product (DG00685): D01907<JP/US>

[Cross-references]
  CAS: 75607-67-9
  PubChem: 7848969
  LigandBox: D01907
  NIKKAJI: J535.382C
